Glycolysis in Yarrowia lipolytica
Subsystem of iYali, a genome-scale metabolic model of Yarrowia lipolytica. It holds 13 reactions and 7 genes.

reaction | equation | compartment | EC | gene rule | PMID
3-methyl-2-oxobutanoate decarboxylase | 3-methyl-2-oxobutanoate + H+ => CO2 + isobutyraldehyde | cytoplasm | 4.1.1.-, 4.1.1.1, 4.1.1.43, 4.1.1.74 | YALI0D06930g or YALI0D10131g | 12902239
3-methyl-2-oxopentanoate decarboxylase | (S)-3-methyl-2-oxopentanoate + H+ => 2-methylbutanal + CO2 | cytoplasm | 4.1.1.-, 4.1.1.1, 4.1.1.43, 4.1.1.74 | YALI0D06930g or YALI0D10131g | 12902239
4-methyl-2-oxopentanoate decarboxylase | 4-methyl-2-oxopentanoate + H+ => 3-methylbutanal + CO2 | cytoplasm | 4.1.1.- | YALI0D10131g | 12902239
glyceraldehyde-3-phosphate dehydrogenase | glyceraldehyde 3-phosphate + NAD + phosphate <=> 1,3-bisphospho-D-glycerate + H+ + NADH | cytoplasm | 1.2.1.12 | YALI0C06369g | 3905788
diphosphoglyceromutase | 1,3-bisphospho-D-glycerate <=> 2,3-bisphospho-D-glyceric acid + H+ | cytoplasm | 5.4.2.11 | YALI0B02728g | 6313356
phosphoglycerate kinase | 1,3-bisphospho-D-glycerate + ADP <=> 3-phosphoglycerate + ATP | cytoplasm | 2.7.2.3 | YALI0D12400g | 6347186
phosphoglycerate mutase | 3-phosphoglycerate <=> 2-phospho-D-glyceric acid | cytoplasm | 5.4.2.11 | YALI0B02728g | 3033435
indole-3-pyruvate decarboxylase | H+ + indole-3-pyruvate => CO2 + indol-3-ylacetaldehyde | cytoplasm | 4.1.1.-, 4.1.1.1, 4.1.1.43, 4.1.1.74 | YALI0D06930g or YALI0D10131g | 12902239
pyruvate decarboxylase | H+ + pyruvate => acetaldehyde + CO2 | cytoplasm | 4.1.1.-, 4.1.1.1, 4.1.1.43, 4.1.1.74 | YALI0D06930g or YALI0D10131g | -
acetaldehyde condensation | 2 acetaldehyde => (R)-acetoin | cytoplasm | 4.1.1.-, 4.1.1.1, 4.1.1.43, 4.1.1.74 | YALI0D06930g or YALI0D10131g | 12902239
pyruvate decarboxylase (acetoin-forming) | acetaldehyde + H+ + pyruvate => (R)-acetoin + CO2 | cytoplasm | 4.1.1.-, 4.1.1.1, 4.1.1.43, 4.1.1.74 | YALI0D06930g or YALI0D10131g | 12902239
UDPglucose 4-epimerase | UDP-D-glucose <=> UDP-D-galactose | cytoplasm | 5.1.3.2, 5.1.3.3 | YALI0E26829g | -
sedoheptulose bisphosphatase | sedoheptulose 1,7-bisphosphate => phosphate + sedoheptulose 7-phosphate | cytoplasm | 3.1.3.37 | YALI0D09229g | 21663798, 22672422